Type: protein
Organism: Homo sapiens

Curated causal relations that act on it:
HNF1B (Hepatocyte nuclear factor 1-beta) increases the expression of [this protein] by transcriptional regulation (indirect).
  Evidence (PMID 19389850; Homo sapiens; Regulation): We analyzed genes associated with hypermagnesuria and detected highly conserved HNF1 recognition sites in [this protein], a gene that can cause autosomal dominant hypomagnesemia and hypocalciuria when mutated. Using a luciferase reporter assay, we demonstrated HNF1B-mediated transactivation of [this protein].
  Evidence (PMID 24204001; Homo sapiens, renal distal tubule): Overexpression in a human kidney cell line showed that wild-type PCBD1 binds HNF1B to costimulate the [this protein] promoter, the activity of which is instrumental in Mg(2+) reabsorption in the DCT.

PCBD1 (Pterin-4-alpha-carbinolamine dehydratase) increases the expression of [this protein] by transcriptional regulation (indirect).
  Evidence (PMID 24204001; Homo sapiens, renal distal tubule): Overexpression in a human kidney cell line showed that wild-type PCBD1 binds HNF1B to costimulate the [this protein] promoter, the activity of which is instrumental in Mg(2+) reabsorption in the DCT.

Regulated entity: FXYD2
Identifier: P54710
Protein name: Sodium/potassium-transporting ATPase subunit gamma